MNXR200536: reaction in the MetaNetX namespace

Reaction: dimethylmercury + mercuric sulfide = dimethylmercury sulfide
Mass and charge balanced.

The same reaction in each source database:
- MetaCyc RXN-24095: dimethylmercury sulfide => dimethylmercury + mercuric sulfide
